Relations of Homo sapiens SLC7A10 in HumanCyc, through Pathway Commons
These relations were computed from reaction records, so a cited paper may support only one of the underlying steps.

SLC7A10 controls transport of the chemical D-serine zwitterion [PMID 10863037].